Equation: a quinone + formate + H(+) = a quinol + CO2
Left side:
- a quinone [1,4-benzoquinones]: CHEBI:132124; formula C6O2R4, charge 0; SMILES [1*]C1=C([2*])C(=O)C([3*])=C([4*])C1=O
- formate: CHEBI:15740; formula CHO2, charge -1; SMILES O=C[O-]
- H(+) [hydron]: CHEBI:15378; formula H, charge 1; SMILES [H+]
Right side:
- a quinol [hydroquinones]: CHEBI:24646; formula C6H2O2R4, charge 0; SMILES [1*]c1c([2*])c(O)c([3*])c([4*])c1O
- CO2 [carbon dioxide]: CHEBI:16526; formula CO2, charge 0; SMILES O=C=O
Reaction SMILES (left to right): [1*]C1=C([2*])C(=O)C([3*])=C([4*])C1=O.[H]C(=O)[O-].[H+]>>[1*]C1=C(O)C([4*])=C([3*])C(O)=C1[2*].O=C=O
Status: approved, chemically balanced.
General form of 2 reaction(s):
- a menaquinone + formate + H(+) = a menaquinol + CO2 (RHEA:29063)
- a ubiquinone + formate + H(+) = a ubiquinol + CO2 (RHEA:29071)

Enzymes curated in Swiss-Prot (1 proteins, 1 organisms):
- Escherichia coli (strain K12): fdnG (P24183; experimental; PMID:11884747)

Literature: PMID:11884747, PMID:11752799, PMID:1099093

Enzyme classification: EC 1.17.5.3, formate dehydrogenase-N
Gene Ontology function: GO:0036397 formate dehydrogenase (quinone) activity
Cross-references: KEGG R09494; MetaCyc RXN-11237
Rhea entry RHEA:48592.
